ATP-dependent Clp Protease (Clp) Superfamily (Transporter Classification Database)

This superfamily includes proteins in at least three multi-component protein translocase systems in chloroplasts, Plasmodium and bacteria (TC#s 3.A.9, 3.A.23 and 3.A.26, respectively).
3.A.9 - The Chloroplast Envelope Protein Translocase (CEPT or Tic-Toc) Family
3.A.23 - The Type VI Symbiosis/Virulence Secretory System (T6SS) Family
3.A.26 - The Plasmodium Translocon of Exported proteins (PTEX) Family